Reaction: L-dehydroascorbic acid (MNXM1108062) + H(+) (MNXM1) + 2 Cytochromes-C-Reduced (MNXM537) = 2 an oxidized c-type cytochrome (MNXM230) + L-ascorbate (MNXM727871)
Mass and charge balanced.
Compounds:
- L-dehydroascorbic acid (MNXM1108062; chebi:27956), C6H6O6, charge 0, SMILES O=C1O[C@H]([C@@H](O)CO)C(=O)C1=O
- H(+) (MNXM1; mnx:PROTON), H, charge 1, SMILES [H+]
- Cytochromes-C-Reduced (MNXM537; seedM:cpd26785), C34H32FeN4O4S2*2, charge -2, SMILES [*]SC(C)C1=C(C)C2=CC3=C(C(C)S[*])C(C)=C4C=C5C(C)=C(CCC(=O)[O-])C6=[N+]5[Fe-2]5(N2C1=CC1=C(C)C(CCC(=O)[O-])=C([CH+]6)N15)N43
- an oxidized c-type cytochrome (MNXM230; metacycM:Cytochromes-C-Oxidized), C34H32FeN4O4S2*2, charge -1, SMILES [*]SC(C)C1=C(C)C2=CC3=C(C(C)S[*])C(C)=C4C=C5C(C)=C(CCC(=O)[O-])C6=[N+]5[Fe-]5(N7C(=CC1=[N+]25)C(C)=C(CCC(=O)[O-])C7=C6)N43
- L-ascorbate (MNXM727871; chebi:38290), C6H7O6, charge -1, SMILES O=C1O[C@H]([C@@H](O)CO)C([O-])=C1O

The same reaction in each source database:
- ModelSEED: L-Ascorbate + 2 Cytochromes-C-Oxidized = H+ + Dehydroascorbate + 2 Cytochromes-C-Reduced

Names: RXN-12876.c

Source identifiers: ModelSEED rxn23225
MetaNetX MNXR176516
